RHEA:14581: monodehydroascorbate reductase (NADH)

Enzyme classification: EC 1.6.5.4, monodehydroascorbate reductase (NADH)
Equation: 2 monodehydro-L-ascorbate radical + NADH + H(+) = 2 L-ascorbate + NAD(+)
Left side:
- 2 x monodehydro-L-ascorbate radical [monodehydro-L-ascorbate(1−)]: CHEBI:59513; formula C6H6O6, charge -1; SMILES [O]C1=C([O-])C(=O)O[C@@H]1[C@@H](O)CO
- NADH [NADH(2−)]: CHEBI:57945; formula C21H27N7O14P2, charge -2; SMILES NC(=O)C1=CN([C@@H]2O[C@H](COP(=O)([O-])OP(=O)([O-])OC[C@H]3O[C@@H](n4cnc5c(N)ncnc54)[C@H](O)[C@@H]3O)[C@@H](O)[C@H]2O)C=CC1
- H(+) [hydron]: CHEBI:15378; formula H, charge 1; SMILES [H+]
Right side:
- 2 x L-ascorbate: CHEBI:38290; formula C6H7O6, charge -1; SMILES O=C1O[C@H]([C@@H](O)CO)C([O-])=C1O
- NAD(+) [NAD(1−)]: CHEBI:57540; formula C21H26N7O14P2, charge -1; SMILES NC(=O)c1ccc[n+]([C@@H]2O[C@H](COP(=O)([O-])OP(=O)([O-])OC[C@H]3O[C@@H](n4cnc5c(N)ncnc54)[C@H](O)[C@@H]3O)[C@@H](O)[C@H]2O)c1
Reaction SMILES (left to right): [H][C@]1([C@@H](O)CO)OC(=O)C([O-])=C1[O].[H][C@]1([C@@H](O)CO)OC(=O)C([O-])=C1[O].NC(=O)C1=CN([C@@H]2O[C@H](COP(=O)([O-])OP(=O)([O-])OC[C@H]3O[C@@H](N4C=NC5=C4N=CN=C5N)[C@H](O)[C@@H]3O)[C@@H](O)[C@H]2O)C=CC1.[H+]>>[H][C@]1([C@@H](O)CO)OC(=O)C(O)=C1[O-].[H][C@]1([C@@H](O)CO)OC(=O)C(O)=C1[O-].NC(=O)C1=CC=C[N+]([C@@H]2O[C@H](COP(=O)([O-])OP(=O)([O-])OC[C@H]3O[C@@H](N4C=NC5=C4N=CN=C5N)[C@H](O)[C@@H]3O)[C@@H](O)[C@H]2O)=C1
Status: approved, chemically balanced.
Gene Ontology function: GO:0016656 monodehydroascorbate reductase (NADH) activity
Cross-references: MetaCyc 1.6.5.4-RXN; KEGG R00095

Enzymes curated in Swiss-Prot (18 proteins, 9 organisms):
- Arabidopsis thaliana (Mouse-ear cress): MDAR5, Monodehydroascorbate reductase, chloroplastic/mitochondrial (P92947; physiological direction left-to-right; experimental; PMID:26339024); MDAR2, Monodehydroascorbate reductase 2 (Q93WJ8; curator inference); MDAR1, Monodehydroascorbate reductase 1, peroxisomal (Q9LFA3; curator inference); MDAR4, Monodehydroascorbate reductase 4, peroxisomal (Q9LK94; curator inference); MDAR3, Monodehydroascorbate reductase 3 (Q9SR59; curator inference)
- Cucumis sativus (Cucumber): Monodehydroascorbate reductase, fruit isozyme (P83966; experimental; PMID:4055727); Monodehydroascorbate reductase, seedling isozyme (Q42711; by similarity)
- Dioscorea japonica (Japanese yam): dioA3, Dioscorin dioA3 (A7MAQ2; experimental; PMID:22195572)
- Dioscorea polystachya (Chinese yam): DB3S, Dioscorin DB3S (Q75N34; experimental)
- Glycine max (Soybean) (Glycine hispida): Monodehydroascorbate reductase II (Q9S926; experimental; PMID:1727643)
- Nicotiana langsdorffii x Nicotiana sanderae (Ornamental tobacco): NEC3, Bifunctional monodehydroascorbate reductase and carbonic anhydrase nectarin-3 (Q84UV8; experimental; PMID:15284496)
- Oryza sativa subsp. japonica (Rice): MDAR3, Monodehydroascorbate reductase 3, cytosolic (Q652L6; experimental; PMID:24376554, PMID:27652777); MDAR4, Monodehydroascorbate reductase 4, cytosolic (Q6ZJ08; by similarity); MDAR5, Monodehydroascorbate reductase 5, chlorplastic (Q84PW3; by similarity); MDAR1, Monodehydroascorbate reductase 1, peroxisomal (Q8S3R1; by similarity); MDAR2, Monodehydroascorbate reductase 2, peroxisomal (Q8S3R2; by similarity)
- Pisum sativum (Garden pea) (Lathyrus oleraceus): Monodehydroascorbate reductase (Q40977; experimental; PMID:7983054)
- Solanum lycopersicum (Tomato) (Lycopersicon esculentum): AFRR, Monodehydroascorbate reductase (Q43497; experimental; PMID:7784511)

Literature: PMID:4055727, PMID:16983536, PMID:15284496, PMID:7784511, PMID:7499215, PMID:7983054, PMID:1727643, PMID:15272189
